Pathway figure: Inference of Cancer Mechanisms through Computational Systems Analysis
Paper: Inference of Cancer Mechanisms through Computational Systems Analysis. Zhen Qi, et al. Mol Biosyst. ;13(3):489-497. PMC5330810, F1
Automatic matches of the figure's words to Homo sapiens gene names (unchecked): APRT, GMPS, GMPR, ADO, ADA

Caption: Purine metabolism consists of a de novo synthesis pathway (red arrows) and a salvage pathway (green arrows) for purine bases. Reactions are represented with arrows. Metabolites are shown in dashed boxes and enzymes are indicated by italics. lists enzyme names and their abbreviations. The map was adapted from Curto's work , , . Regulatory signals are omitted for clarity but accounted for in the model. Metabolites and their abbreviations are: phosphoribosylpyrophosphate (PRPP), inosine monophosphate (IMP), adenylosuccinate (S-AMP), adenosine + adenosine monophosphate + adenosine diphosphate + adenosine triphosphate (Ado_AMP_ADP_ATP), S-adenosyl-L-methionine (SAM), adenine (Ade), xanthosine monophosphate (XMP), guanosine monophosphate + guanosine diphosphate + guanosine triphosphate (GMP_GDP_GTP), deoxyadenosine + deoxyadenosine monophosphate + deoxyadenosine diphosphate + deoxyadenosine triphosphate (dAdo_dAMP_dADP_dATP), deoxyguanosine monophosphate + deoxyguanosine diphosphate + deoxyguanosine triphosphate (dGMP_dGDP_dGTP), ribonucleic acid (RNA), deoxyribonucleic acid (DNA), hypoxanthine + inosine + deoxyinosine (HX_Ino_dIno), xanthine (Xa), guanine + guanosine + deoxyguanosine (Gua_Guo_dGuo), uric acid (UA), ribose-5-phosphate (R5P).
